DHCR24 (24-dehydrocholesterol reductase)
Homo sapiens, PhosphoSitePlus regulatory sites

Protein type: EC 1.3.1.72; Lipid Metabolism - steroid biosynthesis; Membrane protein, integral; Oxidoreductase
UniProt: Q15392

Modified sites with a known effect (4):
- T110 phosphorylation: RVGKYKKtHKNIMIN | domain FAD_binding_4 | function: enzymatic activity, induced | PMID 24363437
- Y299 phosphorylation: KLNSIGNyYKPWFFK | function: protein stabilization; enzymatic activity, induced | PMID 24363437
- Y300 phosphorylation: LNSIGNYyKPWFFKH | function: protein stabilization | PMID 24363437
- Y507 phosphorylation: QDAFPEVyDKICKAA | function: enzymatic activity, induced | PMID 24363437
